Regulon: DEL2 regulon
Species: Arabidopsis thaliana
Database: ATRM (Arabidopsis Transcriptional Regulatory Map)
Regulator gene: AT5G14960, DP-E2F-like 2

Activated targets (3):
- E2F3 (AT2G36010), E2F transcription factor 3: PMID 19937368
- DEL1 (AT3G48160), DP-E2F-like 1: PMID 19937368
- E2F1 (AT5G22220), E2F transcription factor 1: PMID 19937368
